Kcnh5 (MGI:MGI:3584508)
Organism: Mus musculus
Type: Gene Ontology causal activity model

Annotated activities:
- Kcnh5 acts causally upstream of or within regulation of G2/M transition of mitotic cell cycle [sequence orthology: PMID 22855790]
Other statements:
- Kcnh5 (located in cell surface) [sequence orthology: PMID 22855790]
- Kcnh5 (located in intracellular anatomical structure) [sequence orthology: PMID 22855790]